Organism: Homo sapiens

Regulation collected from pathway and interaction resources:
1. BIRC6+RPS27A complex activates [this gene product] [SIGNOR; PMID 34199813]
2. BIRC6+UBA52 complex activates [this gene product] [SIGNOR; PMID 34199813]
3. BIRC6+UBB complex activates [this gene product] [SIGNOR; PMID 34199813]
4. BIRC6+UBC complex activates [this gene product] [SIGNOR; PMID 34199813]
5. RPS27A+UBE2A complex activates [this gene product] [SIGNOR; PMID 34199813]
6. RPS27A+UBE2B complex activates [this gene product] [SIGNOR; PMID 34199813]
7. RPS27A+UBE2C complex activates [this gene product] [SIGNOR; PMID 34199813]
8. RPS27A+UBE2D1 complex activates [this gene product] [SIGNOR; PMID 34199813]
9. RPS27A+UBE2D2 complex activates [this gene product] [SIGNOR; PMID 34199813]
10. RPS27A+UBE2D3 complex activates [this gene product] [SIGNOR; PMID 34199813]
11. RPS27A+UBE2D4 complex activates [this gene product] [SIGNOR; PMID 34199813]
12. RPS27A+UBE2E1 complex activates [this gene product] [SIGNOR; PMID 34199813]
13. RPS27A+UBE2E2 complex activates [this gene product] [SIGNOR; PMID 34199813]
14. RPS27A+UBE2E3 complex activates [this gene product] [SIGNOR; PMID 34199813]
15. RPS27A+UBE2G1 complex activates [this gene product] [SIGNOR; PMID 34199813]
16. RPS27A+UBE2G2 complex activates [this gene product] [SIGNOR; PMID 34199813]
17. RPS27A+UBE2H complex activates [this gene product] [SIGNOR; PMID 34199813]
18. RPS27A+UBE2I complex activates [this gene product] [SIGNOR; PMID 34199813]
19. RPS27A+UBE2J1 complex activates [this gene product] [SIGNOR; PMID 34199813]
20. RPS27A+UBE2J2 complex activates [this gene product] [SIGNOR; PMID 34199813]
21. RPS27A+UBE2K complex activates [this gene product] [SIGNOR; PMID 34199813]
22. RPS27A+UBE2L3 complex activates [this gene product] [SIGNOR; PMID 34199813]
23. RPS27A+UBE2L5 complex activates [this gene product] [SIGNOR; PMID 34199813]
24. RPS27A+UBE2L6 complex activates [this gene product] [SIGNOR; PMID 34199813]
25. RPS27A+UBE2M complex activates [this gene product] [SIGNOR; PMID 34199813]
26. RPS27A+UBE2N complex activates [this gene product] [SIGNOR; PMID 34199813]
27. RPS27A+UBE2NL complex activates [this gene product] [SIGNOR; PMID 34199813]
28. RPS27A+UBE2Q1 complex activates [this gene product] [SIGNOR; PMID 34199813]
29. RPS27A+UBE2Q2 complex activates [this gene product] [SIGNOR; PMID 34199813]
30. RPS27A+UBE2R2 complex activates [this gene product] [SIGNOR; PMID 34199813]
31. RPS27A+UBE2S complex activates [this gene product] [SIGNOR; PMID 34199813]
32. RPS27A+UBE2T complex activates [this gene product] [SIGNOR; PMID 34199813]
33. RPS27A+UBE2U complex activates [this gene product] [SIGNOR; PMID 34199813]
34. RPS27A+UBE2V1 complex activates [this gene product] [SIGNOR; PMID 34199813]
35. RPS27A+UBE2V2 complex activates [this gene product] [SIGNOR; PMID 34199813]
36. RPS27A+UBE2W complex activates [this gene product] [SIGNOR; PMID 34199813]
37. RPS27A+UBE2Z complex activates [this gene product] [SIGNOR; PMID 34199813]
38. UBA52+UBE2A complex activates [this gene product] [SIGNOR; PMID 34199813]
39. UBA52+UBE2B complex activates [this gene product] [SIGNOR; PMID 34199813]
40. UBA52+UBE2C complex activates [this gene product] [SIGNOR; PMID 34199813]
41. UBA52+UBE2D1 complex activates [this gene product] [SIGNOR; PMID 34199813]
42. UBA52+UBE2D2 complex activates [this gene product] [SIGNOR; PMID 34199813]
43. UBA52+UBE2D3 complex activates [this gene product] [SIGNOR; PMID 34199813]
44. UBA52+UBE2D4 complex activates [this gene product] [SIGNOR; PMID 34199813]
45. UBA52+UBE2E1 complex activates [this gene product] [SIGNOR; PMID 34199813]
46. UBA52+UBE2E2 complex activates [this gene product] [SIGNOR; PMID 34199813]
47. UBA52+UBE2E3 complex activates [this gene product] [SIGNOR; PMID 34199813]
48. UBA52+UBE2G1 complex activates [this gene product] [SIGNOR; PMID 34199813]
49. UBA52+UBE2G2 complex activates [this gene product] [SIGNOR; PMID 34199813]
50. UBA52+UBE2H complex activates [this gene product] [SIGNOR; PMID 34199813]
51. UBA52+UBE2I complex activates [this gene product] [SIGNOR; PMID 34199813]
52. UBA52+UBE2J1 complex activates [this gene product] [SIGNOR; PMID 34199813]
53. UBA52+UBE2J2 complex activates [this gene product] [SIGNOR; PMID 34199813]
54. UBA52+UBE2K complex activates [this gene product] [SIGNOR; PMID 34199813]
55. UBA52+UBE2L3 complex activates [this gene product] [SIGNOR; PMID 34199813]
56. UBA52+UBE2L5 complex activates [this gene product] [SIGNOR; PMID 34199813]
57. UBA52+UBE2L6 complex activates [this gene product] [SIGNOR; PMID 34199813]
58. UBA52+UBE2M complex activates [this gene product] [SIGNOR; PMID 34199813]
59. UBA52+UBE2N complex activates [this gene product] [SIGNOR; PMID 34199813]
60. UBA52+UBE2NL complex activates [this gene product] [SIGNOR; PMID 34199813]
61. UBA52+UBE2Q1 complex activates [this gene product] [SIGNOR; PMID 34199813]
62. UBA52+UBE2Q2 complex activates [this gene product] [SIGNOR; PMID 34199813]
63. UBA52+UBE2R2 complex activates [this gene product] [SIGNOR; PMID 34199813]
64. UBA52+UBE2S complex activates [this gene product] [SIGNOR; PMID 34199813]
65. UBA52+UBE2T complex activates [this gene product] [SIGNOR; PMID 34199813]
66. UBA52+UBE2U complex activates [this gene product] [SIGNOR; PMID 34199813]
67. UBA52+UBE2V1 complex activates [this gene product] [SIGNOR; PMID 34199813]
68. UBA52+UBE2V2 complex activates [this gene product] [SIGNOR; PMID 34199813]
69. UBA52+UBE2W complex activates [this gene product] [SIGNOR; PMID 34199813]
70. UBA52+UBE2Z complex activates [this gene product] [SIGNOR; PMID 34199813]
71. UBB+UBE2A complex activates [this gene product] [SIGNOR; PMID 34199813]
72. UBB+UBE2B complex activates [this gene product] [SIGNOR; PMID 34199813]
73. UBB+UBE2C complex activates [this gene product] [SIGNOR; PMID 34199813]
74. UBB+UBE2D1 complex activates [this gene product] [SIGNOR; PMID 34199813]
75. UBB+UBE2D2 complex activates [this gene product] [SIGNOR; PMID 34199813]
76. UBB+UBE2D3 complex activates [this gene product] [SIGNOR; PMID 34199813]
77. UBB+UBE2D4 complex activates [this gene product] [SIGNOR; PMID 34199813]
78. UBB+UBE2E1 complex activates [this gene product] [SIGNOR; PMID 34199813]
79. UBB+UBE2E2 complex activates [this gene product] [SIGNOR; PMID 34199813]
80. UBB+UBE2E3 complex activates [this gene product] [SIGNOR; PMID 34199813]
81. UBB+UBE2G1 complex activates [this gene product] [SIGNOR; PMID 34199813]
82. UBB+UBE2G2 complex activates [this gene product] [SIGNOR; PMID 34199813]
83. UBB+UBE2H complex activates [this gene product] [SIGNOR; PMID 34199813]
84. UBB+UBE2I complex activates [this gene product] [SIGNOR; PMID 34199813]
85. UBB+UBE2J1 complex activates [this gene product] [SIGNOR; PMID 34199813]
86. UBB+UBE2J2 complex activates [this gene product] [SIGNOR; PMID 34199813]
87. UBB+UBE2K complex activates [this gene product] [SIGNOR; PMID 34199813]
88. UBB+UBE2L3 complex activates [this gene product] [SIGNOR; PMID 34199813]
89. UBB+UBE2L5 complex activates [this gene product] [SIGNOR; PMID 34199813]
90. UBB+UBE2L6 complex activates [this gene product] [SIGNOR; PMID 34199813]
91. UBB+UBE2M complex activates [this gene product] [SIGNOR; PMID 34199813]
92. UBB+UBE2N complex activates [this gene product] [SIGNOR; PMID 34199813]
93. UBB+UBE2NL complex activates [this gene product] [SIGNOR; PMID 34199813]
94. UBB+UBE2Q1 complex activates [this gene product] [SIGNOR; PMID 34199813]
95. UBB+UBE2Q2 complex activates [this gene product] [SIGNOR; PMID 34199813]
96. UBB+UBE2R2 complex activates [this gene product] [SIGNOR; PMID 34199813]
97. UBB+UBE2S complex activates [this gene product] [SIGNOR; PMID 34199813]
98. UBB+UBE2T complex activates [this gene product] [SIGNOR; PMID 34199813]
99. UBB+UBE2U complex activates [this gene product] [SIGNOR; PMID 34199813]
100. UBB+UBE2V1 complex activates [this gene product] [SIGNOR; PMID 34199813]
101. UBB+UBE2V2 complex activates [this gene product] [SIGNOR; PMID 34199813]
102. UBB+UBE2W complex activates [this gene product] [SIGNOR; PMID 34199813]
103. UBB+UBE2Z complex activates [this gene product] [SIGNOR; PMID 34199813]
104. UBC+UBE2A complex activates [this gene product] [SIGNOR; PMID 34199813]
105. UBC+UBE2B complex activates [this gene product] [SIGNOR; PMID 34199813]
106. UBC+UBE2C complex activates [this gene product] [SIGNOR; PMID 34199813]
107. UBC+UBE2D1 complex activates [this gene product] [SIGNOR; PMID 34199813]
108. UBC+UBE2D2 complex activates [this gene product] [SIGNOR; PMID 34199813]
109. UBC+UBE2D3 complex activates [this gene product] [SIGNOR; PMID 34199813]
110. UBC+UBE2D4 complex activates [this gene product] [SIGNOR; PMID 34199813]
111. UBC+UBE2E1 complex activates [this gene product] [SIGNOR; PMID 34199813]
112. UBC+UBE2E2 complex activates [this gene product] [SIGNOR; PMID 34199813]
113. UBC+UBE2E3 complex activates [this gene product] [SIGNOR; PMID 34199813]
114. UBC+UBE2G1 complex activates [this gene product] [SIGNOR; PMID 34199813]
115. UBC+UBE2G2 complex activates [this gene product] [SIGNOR; PMID 34199813]
116. UBC+UBE2H complex activates [this gene product] [SIGNOR; PMID 34199813]
117. UBC+UBE2I complex activates [this gene product] [SIGNOR; PMID 34199813]
118. UBC+UBE2J1 complex activates [this gene product] [SIGNOR; PMID 34199813]
119. UBC+UBE2J2 complex activates [this gene product] [SIGNOR; PMID 34199813]
120. UBC+UBE2K complex activates [this gene product] [SIGNOR; PMID 34199813]
121. UBC+UBE2L3 complex activates [this gene product] [SIGNOR; PMID 34199813]
122. UBC+UBE2L5 complex activates [this gene product] [SIGNOR; PMID 34199813]
123. UBC+UBE2L6 complex activates [this gene product] [SIGNOR; PMID 34199813]
124. UBC+UBE2M complex activates [this gene product] [SIGNOR; PMID 34199813]
125. UBC+UBE2N complex activates [this gene product] [SIGNOR; PMID 34199813]
126. UBC+UBE2NL complex activates [this gene product] [SIGNOR; PMID 34199813]
127. UBC+UBE2Q1 complex activates [this gene product] [SIGNOR; PMID 34199813]
128. UBC+UBE2Q2 complex activates [this gene product] [SIGNOR; PMID 34199813]
129. UBC+UBE2R2 complex activates [this gene product] [SIGNOR; PMID 34199813]
130. UBC+UBE2S complex activates [this gene product] [SIGNOR; PMID 34199813]
131. UBC+UBE2T complex activates [this gene product] [SIGNOR; PMID 34199813]
132. UBC+UBE2U complex activates [this gene product] [SIGNOR; PMID 34199813]
133. UBC+UBE2V1 complex activates [this gene product] [SIGNOR; PMID 34199813]
134. UBC+UBE2V2 complex activates [this gene product] [SIGNOR; PMID 34199813]
135. UBC+UBE2W complex activates [this gene product] [SIGNOR; PMID 34199813]
136. UBC+UBE2Z complex activates [this gene product] [SIGNOR; PMID 34199813]
137. Binding partners, no direction known: AIFM2 [BioGRID, HuRI; PMID 37695069]; AIRIM [HuRI, IntAct; PMID 25416956, 32296183]; ARHGEF5 [HuRI, IntAct; PMID 25416956, 32296183]; BYSL [HuRI, InnateDB, IntAct; PMID 25416956, 32296183]; CCDC102B [HuRI, IntAct; PMID 25416956, 32296183]; CDKN1A [HuRI, IntAct; PMID 25416956, 32296183]; CWF19L2 [HuRI, IntAct; PMID 25416956, 32296183]; DTX2 [HuRI, IntAct; PMID 25416956, 32296183]; ENKD1 [HuRI, IntAct; PMID 25416956, 32296183]; EPM2AIP1 [HuRI, IntAct; PMID 25416956, 32296183]; EXOSC5 [HuRI, IntAct; PMID 25416956, 32296183]; FAM110A [HuRI, IntAct; PMID 25416956, 32296183]; FAM161A [HuRI, IntAct; PMID 25416956, 32296183]; FLNC [BioGRID, Lit-BM-17; PMID 35098666, 17360532]; INPP5J [HuRI, IntAct; PMID 25416956, 32296183]; KLHL38 [HuRI, IntAct; PMID 25416956, 32296183]; KRT4 [HuRI, IntAct; PMID 31391242, 32296183]; KRT6A [HINT, HuRI, IntAct; PMID 25910212, 25416956, 31515488, 32296183]; KRT6B [HuRI, IntAct; PMID 25416956, 32296183]; KRT6C [HuRI, IntAct; PMID 25416956, 32296183]; LENG1 [HuRI, IntAct; PMID 25416956, 32296183]; LNX1 [HuRI, IntAct; PMID 25416956, 29892012, 32296183]; MFAP1 [HuRI, IntAct; PMID 25416956, 32296183]; MID2 [HuRI, IntAct; PMID 25416956, 32296183]; NGLY1 [HuRI, IntAct; PMID 25416956, 31515488, 32296183]; NTAQ1 [HuRI, IntAct; PMID 25416956, 32296183]; PPP1R18 [HuRI, IntAct; PMID 25416956, 32296183]; SCNM1 [HuRI, IntAct; PMID 25416956, 32296183]; SDCBP [HuRI, IntAct; PMID 25416956, 32296183]; SH2D1B [HuRI, IntAct; PMID 25416956, 32296183]
138. Binding partners, no direction known: SMARCE1 [HuRI, IntAct; PMID 25416956, 32296183]; SNF8 [HuRI, IntAct; PMID 25416956, 32296183]; SPG21 [HuRI, IntAct; PMID 25416956, 32296183]; TCEA2 [HuRI, IntAct; PMID 25416956, 32296183]; TRIM63 [HINT, HPRD, Lit-BM-17; PMID 11243782, 23414517]; TSHZ3 [HuRI, IntAct; PMID 25416956, 32296183]; UBE2D2 [HINT, HuRI; PMID 23695783]; USHBP1 [HuRI, IntAct; PMID 25416956, 32296183]; ZBTB16 [HuRI, IntAct; PMID 25416956, 32296183]; ZNF250 [HuRI, IntAct; PMID 25416956, 32296183]; ZNF417 [HuRI, IntAct; PMID 25416956, 32296183]; ZNF572 [HuRI, IntAct; PMID 25416956, 32296183]; ZNF587 [HuRI, IntAct; PMID 25416956, 32296183]

Intercellular roles and location: intracellular

Target: TRIM54
Identifier: Q9BYV2
Protein name: Tripartite motif-containing protein 54